EC 2.7.1.145: deoxynucleoside kinase

Reaction catalysed:
- a 2'-deoxyribonucleoside + ATP = a 2'-deoxyribonucleoside 5'-phosphate + ADP + H(+)
Other names: ms-dNK; multifunctional deoxynucleoside kinase; multispecific deoxynucleoside kinase; multisubstrate deoxyribonucleoside kinase
Comments:
- The enzyme from embryonic cells of the fruit fly Drosophila melanogaster differs from other 2'-deoxyribonucleoside kinases (EC 2.7.1.76 and EC 2.7.1.113) in its broad specificity for all four common 2'-deoxyribonucleosides.
Class: Transferases (EC 2.-.-.-) > Transferring phosphorus-containing groups (EC 2.7.-.-) > Phosphotransferases with an alcohol group as acceptor (EC 2.7.1.-)
Rhea reactions: a 2'-deoxyribonucleoside + ATP = a 2'-deoxyribonucleoside 5'-phosphate + ADP + H(+) (RHEA:12140); thymidine + ATP = dTMP + ADP + H(+) (RHEA:19129); 2'-deoxyguanosine + ATP = dGMP + ADP + H(+) (RHEA:19201); 2'-deoxyadenosine + ATP = dAMP + ADP + H(+) (RHEA:23452); 2'-deoxycytidine + ATP = dCMP + ADP + H(+) (RHEA:46040)

Swiss-Prot proteins (1 in 1 organisms):
- Drosophila melanogaster (Fruit fly): dnk (Q9XZT6)
